Organism: Homo sapiens

Regulation collected from pathway and interaction resources:
1. PRKCD (Protein kinase C delta type) acts on [this gene product] [HPRD, PhosphoPoint; PMID 11577086]

Intercellular roles and location: intracellular

Target: PDP2
Identifier: Q9P2J9
Protein name: [Pyruvate dehydrogenase [acetyl-transferring]]-phosphatase 2, mitochondrial